Lysine biosynthesis in Chlamydomonas reinhardtii
Subsystem of iRC1080, a genome-scale metabolic model of Chlamydomonas reinhardtii. It holds 6 reactions and 7 genes.

- LL-2,6-Diaminoheptanedioate + 2-Oxoglutarate <-> L-Glutamate + H2O + H+ + 2,3,4,5-Tetrahydrodipicolinate in the cytosol. LL-diaminopimelate aminotransferase (EC 2.6.1.83), encoded by CRv4_Au5_s17_g7728_t1. Rhea 23991, 23990; KEGG R07613; MetaNetX MNXR97144.
- LL-2,6-Diaminoheptanedioate <-> Meso-2,6-Diaminoheptanedioate in the cytosol. Diaminopimelate epimerase (EC 5.1.1.7), encoded by CRv4_Au5_s5_g12095_t1. Rhea 15396, 15395; KEGG R02735; MetaNetX MNXR97143.
- Meso-2,6-Diaminoheptanedioate + H+ -> CO2 + L-Lysine in the cytosol. Diaminopimelate decarboxylase (EC 4.1.1.20), encoded by CRv4_Au5_s1_g1969_t1. Rhea 15101, 15104; KEGG R00451; MetaNetX MNXR97141.
- L-Aspartate 4-semialdehyde + Pyruvate -> 2,3-Dihydrodipicolinate + 2 H2O + H+ in the cytosol. Dihydrodipicolinate synthase, encoded by CRv4_Au5_s2_g8946_t1. Rhea 14846, 14848; MetaNetX MNXR125801.
- 2,3-Dihydrodipicolinate + H+ + NADPH -> NADP+ + 2,3,4,5-Tetrahydrodipicolinate in the cytosol. Dihydrodipicolinate reductase (NADPH) (EC 1.3.1.26), encoded by CRv4_Au5_s14_g5615_t1. MetaNetX MNXR134418.
- ATP + L-Lysine + TRNA(Lys) -> AMP + L-Lysine-tRNA (Lys) + Diphosphate in the mitochondria. Lysyl tRNA synthetase  mitochondrial (EC 6.1.1.6), encoded by CRv4_Au5_s3_g10365_t1 or CRv4_Au5_s6_g13321_t1. KEGG R03658; MetaNetX MNXR101264.

Genes: CRv4_Au5_s17_g7728_t1, CRv4_Au5_s1_g1969_t1, CRv4_Au5_s5_g12095_t1, CRv4_Au5_s2_g8946_t1, CRv4_Au5_s14_g5615_t1, CRv4_Au5_s3_g10365_t1, CRv4_Au5_s6_g13321_t1